beta-D-glucosyl ditrans,octacis-undecaprenyl phosphate (cpd34494) in ModelSEED biochemistry

formula C61H100O9P, charge -1, mass 1008.429; SMILES CC(C)=CCC/C(C)=C/CC/C(C)=C/CC/C(C)=C\CC/C(C)=C\CC/C(C)=C\CC/C(C)=C\CC/C(C)=C\CC/C(C)=C\CC/C(C)=C\CC/C(C)=C\COP(=O)([O-])O[C@@H]1O[C@H](CO)[C@@H](O)[C@H](O)[C@H]1O; InChIKey IGWCSVFNNDSUBK-IXBZAYAESA-M

Synonyms: beta-D-Glc-PP-Und; beta-D-glucosyl-1-phosphoundecaprenol; beta-D-glucosyl-phospho-ditrans,octacis-undecaprenol

MetaCyc CPD-20966

Formed in:
- UDP-glucose + di-trans,poly-cis-Undecaprenyl phosphate <=> UDP + beta-D-glucosyl ditrans,octacis-undecaprenyl phosphate (rxn46510, EC 2.4.1.78)
Consumed in:
- beta-D-glucosyl ditrans,octacis-undecaprenyl phosphate + alpha-D-Man-(1->2)-alpha-D-Man-(1->2)-beta-D-Man-(1->3)-GlcNAc-PP-undecaprenol <=> H+ + di-trans,poly-cis-Undecaprenyl phosphate + alpha-D-Man-(1->2)-alpha-D-Man-(1->2)-[alpha-D-Glc-(1->3))]-beta-D-Man-(1->3)-alpha-D-GlcNAc-PP-Und (rxn57241)
- beta-D-glucosyl ditrans,octacis-undecaprenyl phosphate + alpha-D-Man-(1->2)-alpha-D-Man-(1->2)-beta-D-Man-(1->3)-GlcNAc-PP-undecaprenol <=> H+ + di-trans,poly-cis-Undecaprenyl phosphate + alpha-D-Man-(1->2)-[alpha-D-Glc-(1->4)]-alpha-D-Man-(1->2)-beta-D-Man-(1->3)-alpha-D-GlcNAc-PP-undecaprenol (rxn58911)
- beta-D-glucosyl ditrans,octacis-undecaprenyl phosphate + alpha-D-Man-(1->2)-alpha-D-Man-(1->2)-beta-D-Man-(1->3)-GlcNAc-PP-undecaprenol <=> H+ + di-trans,poly-cis-Undecaprenyl phosphate + alpha-D-Man-(1->2)-alpha-D-Man-(1->2)-beta-D-Man-(1->3)-[alpha-D-Glc-(1->6)-]-alpha-D-GlcNAc-PP-undecaprenol (rxn58924)
- beta-D-glucosyl ditrans,octacis-undecaprenyl phosphate + Salmonella enterica serotype O:6,14 O antigen <=> H+ + di-trans,poly-cis-Undecaprenyl phosphate + Escherichia coli serotype O:44 O antigen (rxn60030)